Tfap2e (MGI:MGI:2679630)
GO-CAM causal activity model. Organism: Mus musculus.

Annotated activities:
- Tfap2e has DNA binding [PMID 14572467]
- Tfap2e has identical protein binding; input Tfap2e [PMID 14572467]
- Tfap2e acts causally upstream of or within positive regulation of transcription by RNA polymerase II [PMID 14572467]
- Tfap2e has protein binding; input Tfap2c [PMID 14572467]
- Tfap2e has protein binding; input Tfap2a [PMID 14572467]
- Tfap2e has protein binding; input Tfap2b [PMID 14572467]
Other statements:
- Tfap2e (located in nucleus) [PMID 14572467]